UMP biosynthesis via salvage pathway in Bacillus thuringiensis (strain Al Hakam)

Class: Pyrimidine metabolism

Sub-pathway: UMP from uracil
Step 1 of 1: Uracil phosphoribosyltransferase, gene upp (BALH_4815), UniProt A0RLA2, EC 2.4.2.9
  UMP + diphosphate = 5-phospho-alpha-D-ribose 1-diphosphate + uracil [RHEA:13017]
  Cofactors: Mg(2+)
  Regulation: Allosterically activated by GTP.
  Evidence for the pathway: by sequence model

Sub-pathway: UMP from uridine
Step 1 of 1: Uridine kinase, gene udk (BALH_3965), UniProt A0RIZ3, EC 2.7.1.48
  uridine + ATP = UMP + ADP + H(+) [RHEA:16825]
  cytidine + ATP = CMP + ADP + H(+) [RHEA:24674]
  Location: Cytoplasm
  Evidence for the pathway: by sequence model
